Glycerol kinase (glpK, PA3582); also called ATP:glycerol 3-phosphotransferase, Glycerokinase, GK

Organism: Pseudomonas aeruginosa PAO1
General function: Involved in phosphotransferase activity, alcohol group as acceptor
Specific function: Key enzyme in the regulation of glycerol uptake and metabolism

Metabolites:
Adenosine triphosphate; ADP; Glycerol; Glycerol 3-phosphate; Hydrogen ion

Gene Ontology:
Function: catalytic activity; glycerol kinase activity; kinase activity; phosphotransferase activity, alcohol group as acceptor; transferase activity; transferase activity, transferring phosphorus-containing groups
Process: alcohol metabolic process; alditol metabolic process; carbohydrate metabolic process; glycerol metabolic process; glycerol-3-phosphate metabolic process; metabolic process; polyol metabolic process; primary metabolic process; small molecule metabolic process